Enriched calcium regulation pathway
Pro-inflammatory Cytokines Drive Deregulation of Potassium Channel Expression in Primary Synovial Fibroblasts. Omar Haidar, et al. Front Physiol. 2020;11:226. PMC7105747, F3

Enriched calcium regulation pathway. Genes mapped to the calcium signaling canonical pathway by IPA. Red, increased expression; green, decreased expression (for interpretation of the references to color in the figure legend, please refer to the online version of this article).
